Regulated entity: DCLRE1C
Type: protein
Organism: Homo sapiens
Identifier: Q96SD1
Protein name: Protein artemis

Curated causal relations that act on it:
- ATM (Serine-protein kinase ATM) up-regulates DCLRE1C by phosphorylation at Ser516 (SSTVAGGsQSPKLFS), Ser503 (NDEITDEsLENFPSS), Ser645 (NLSTNADsQSSSDFE).
  Evidence (PMID 16874298; Homo sapiens): The artemis nuclease is defective in radiosensitive severe combined immunodeficiency patients and is required for the repair of a subset of ionising radiation induced dna double-strand breaks (dsbs) in an atm and dna-pk dependent process. Here, we show that artemis phosphorylation by atm and dna-pk in vitro is primarily attributable to s503, s516 and s645 and demonstrate atm dependent phosphorylation at serine 645 in vivo
- PRKDC (DNA-dependent protein kinase catalytic subunit) up-regulates DCLRE1C by phosphorylation at Ser503 (NDEITDEsLENFPSS), Ser645 (NLSTNADsQSSSDFE), Ser516 (SSTVAGGsQSPKLFS).
  Evidence (PMID 16874298; Homo sapiens): Artemis is a nuclear phosphoprotein required for genomic integrity whose phosphorylation is increased subsequent to dna damage. Artemis phosphorylation by the dna-dependent protein kinase (dna-pk). However, regardless of its association with dna-pkcs, phosphorylation of artemis at both s516 and s645 was stimulated in response to the double-stranded dna-damaging agent bleomycin
  Evidence (PMID 16600297; Homo sapiens): Artemis is a nuclear phosphoprotein required for genomic integrity whose phosphorylation is increased subsequent to dna damage. Artemis phosphorylation by the dna-dependent protein kinase (dna-pk). However, regardless of its association with dna-pkcs, phosphorylation of artemis at both s516 and s645 was stimulated in response to the double-stranded dna-damaging agent bleomycin